A compound

[Properties]
Formula: C19H25NO5
Exact mass: 347.1733
Mol weight: 347.4055

Name of this compound: 4,4-Disubstituted cyclohexenone
KEGG compound C12262

[Cross-references]
PubChem: 14407
ChEBI: 31123
NIKKAJI: J1.679.657C
